alpha-cyano-(3,4-dihydroxy)-N-benzylcinnamide
Gallus gallus, Comparative Toxicogenomics Database, MeSH C095512

Interactions in context:
- [Poly I-C co-treated with alpha-cyano-(3,4-dihydroxy)-N-benzylcinnamide] results in decreased expression of IFNA3 mRNA (PMID 23405061)
- [Poly I-C co-treated with alpha-cyano-(3,4-dihydroxy)-N-benzylcinnamide] results in decreased expression of IFNW1 mRNA (PMID 23405061)
- alpha-cyano-(3,4-dihydroxy)-N-benzylcinnamide inhibits the reaction [FSL-1 lipoprotein, synthetic results in increased expression of TLR1 mRNA] (PMID 23405061)
- alpha-cyano-(3,4-dihydroxy)-N-benzylcinnamide inhibits the reaction [Pam(3)CSK(4) peptide results in increased expression of TLR1 mRNA] (PMID 23405061)
- alpha-cyano-(3,4-dihydroxy)-N-benzylcinnamide inhibits the reaction [FSL-1 lipoprotein, synthetic results in increased expression of TLR2 mRNA] (PMID 23405061)
- [alpha-cyano-(3,4-dihydroxy)-N-benzylcinnamide co-treated with Pam(3)CSK(4) peptide] results in increased expression of TLR6 mRNA (PMID 23405061)
- alpha-cyano-(3,4-dihydroxy)-N-benzylcinnamide inhibits the reaction [FSL-1 lipoprotein, synthetic results in increased expression of TLR6 mRNA] (PMID 23405061)
- alpha-cyano-(3,4-dihydroxy)-N-benzylcinnamide inhibits the reaction [resiquimod results in increased expression of TLR7 mRNA] (PMID 23405061)
